Curated chemical-gene interactions, Comparative Toxicogenomics Database
Organism: Homo sapiens

The compound results in increased cleavage of protein:
- AREG, ERBB4 (PMID 9685416)

The compound results in increased phosphorylation of protein:
- EGFR (PMID 18926838)
- NFKBIA (PMID 22387535)

The compound results in decreased activity of protein:
- PTPN11 (PMID 35024182)

Interactions in context:
- batimastat inhibits the reaction [the compound results in increased cleavage of AREG protein] (PMID 9685416)
- the compound inhibits the reaction [Arsenic Trioxide results in increased expression of CDH1 protein] (PMID 29409467)
- batimastat inhibits the reaction [the compound results in increased cleavage of ERBB4 protein] (PMID 9685416)
- pyrrolidine dithiocarbamic acid inhibits the reaction [the compound results in increased cleavage of ERBB4 protein] (PMID 9685416)
- the compound inhibits the reaction [capillarisin results in decreased phosphorylation of JAK1 protein] (PMID 24333736)
- the compound inhibits the reaction [tubocapsenolide A results in decreased phosphorylation of JAK1 protein] (PMID 35024182)
- the compound inhibits the reaction [Arsenic Trioxide results in decreased phosphorylation of JAK2 protein] (PMID 29409467)
- the compound inhibits the reaction [capillarisin results in decreased phosphorylation of JAK2 protein] (PMID 24333736)
- the compound inhibits the reaction [tubocapsenolide A results in decreased phosphorylation of JAK2 protein] (PMID 35024182)
- the compound inhibits the reaction [tubocapsenolide A results in decreased phosphorylation of JAK3 protein] (PMID 35024182)
- Fenretinide inhibits the reaction [the compound results in increased activity of NFKB1 protein] (PMID 16230421)
- biochanin A inhibits the reaction [the compound results in increased phosphorylation of NFKBIA protein] (PMID 22387535)
- Genistein inhibits the reaction [the compound results in increased phosphorylation of NFKBIA protein] (PMID 22387535)
- [tubocapsenolide A co-treated with the compound] results in decreased activity of PTPN11 protein (PMID 35024182)
- tubocapsenolide A inhibits the reaction [the compound results in decreased activity of PTPN11 protein] (PMID 35024182)
- the compound inhibits the reaction [Arsenic Trioxide results in increased expression of PTPN6 protein] (PMID 29409467)
- Fenretinide inhibits the reaction [the compound results in increased activity of RELA protein] (PMID 16230421)
- the compound inhibits the reaction [Arsenic Trioxide results in decreased expression of SNAI1 protein] (PMID 29409467)
- the compound analog inhibits the reaction [Spiro Compounds analog results in decreased activity of STAT3 protein] (PMID 25320076)
- the compound inhibits the reaction [Arsenic Trioxide results in decreased phosphorylation of STAT3 protein] (PMID 29409467)
- the compound inhibits the reaction [capillarisin results in decreased phosphorylation of STAT3 protein] (PMID 24333736)
- the compound inhibits the reaction [Capsaicin results in decreased phosphorylation of and results in decreased activity of STAT3 protein] (PMID 17505005)
- the compound inhibits the reaction [Emodin results in decreased phosphorylation of and results in decreased activity of STAT3 protein] (PMID 23848338)
- the compound inhibits the reaction [geranylnaringenin results in decreased phosphorylation of STAT3 protein] (PMID 28666623)
- the compound inhibits the reaction [tubocapsenolide A results in decreased phosphorylation of STAT3 protein] (PMID 35024182)

Effects on cell and tissue processes:
- the compound inhibits the reaction [tubocapsenolide A results in decreased cellular metabolic process], in Bone and Bones, Cell Line, Tumor (PMID 35024182)
- biochanin A inhibits the reaction [the compound results in increased positive regulation of NF-kappaB transcription factor activity], in Jurkat Cells (PMID 22387535)
- the compound results in increased positive regulation of NF-kappaB transcription factor activity, in Jurkat Cells (PMID 22387535)
- the compound results in decreased protein tyrosine phosphatase activity, in Lung, Epithelial Cells, Cells, Cultured (PMID 18926838)
- the compound inhibits the reaction [Arsenic Trioxide results in decreased wound healing, spreading of cells], in Stomach, Cell Line, Tumor (PMID 29409467)

Compound: pervanadate (MeSH C076715)
